A KEGG ortholog group

[Pathways]
  Mitophagy - yeast (map04139)

[Functional classification]
  KEGG Orthology (KO) > Brite Hierarchies > Protein families: genetic information processing > Membrane trafficking
  KEGG Orthology (KO) > Brite Hierarchies > Protein families: genetic information processing > Mitochondrial biogenesis
  Membrane trafficking > Autophagy > Mitophagy > Cargo receptors
  Mitochondrial biogenesis > Mitochondrial quality control factors > Mitophagy factors > Autophagy-related proteins

Name of this ortholog: autophagy-related protein 32
KEGG ortholog K17984
Symbol: ATG32

[Genes in model organisms]
  Saccharomyces cerevisiae (budding yeast): ATG32

[References]
  Kanki T et al. Atg32 is a mitochondrial protein that confers selectivity during mitophagy. Dev Cell 17:98-109 (2009) doi:10.1016/j.devcel.2009.06.014
